One subsystem of iEC55989_1330, a genome-scale metabolic model of Escherichia coli 55989: 14 reactions and 14 genes.

1. D-serine deaminase, EC 4.3.1.18
   D-Serine -> Ammonium + Pyruvate  (cytosol)
   Genes: dsdA
   Rhea 13980, 13979; KEGG R00221; MetaNetX MNXR104338

2. D-serine dehydrogenase
   NADP+ + D-Serine <-> 2-Aminomalonate semialdehyde + H+ + NADPH  (cytosol)
   Genes: ydfG
   Rhea 30107, 30109; MetaNetX MNXR97797

3. L-serine dehydrogenase, EC 1.1.1.276
   NADP+ + L-Serine <-> 2-Aminomalonate semialdehyde + H+ + NADPH  (cytosol)
   Genes: ydfG
   Rhea 21596, 21599; KEGG R06126; MetaNetX MNXR101242

4. Glycerate kinase, EC 2.7.1.31, 2.7.1.165
   ATP + (R)-Glycerate -> D-Glycerate 2-phosphate + ADP + H+  (cytosol)
   Genes: garK
   Rhea 27380, 27378; KEGG R08572; MetaNetX MNXR100329

5. N-methyltryptophan oxidase, EC 1.5.3.2
   N-Methyltryptophan + H2O + O2 -> Formaldehyde + Hydrogen peroxide + L-Tryptophan  (cytosol)
   Genes: solA
   Rhea 28009, 28008; MetaNetX MNXR101761

6. Phosphoglycerate dehydrogenase, EC 1.1.1.95
   3-Phospho-D-glycerate + NAD+ -> 3-Phosphohydroxypyruvate + H+ + NADH  (cytosol)
   Genes: serA
   Rhea 12644, 12643; KEGG R01513; MetaNetX MNXR102527

7. Phosphoserine transaminase, EC 2.6.1.52
   3-Phosphohydroxypyruvate + L-Glutamate -> 2-Oxoglutarate + O-Phospho-L-serine  (cytosol)
   Genes: serC
   Rhea 14331, 14329; KEGG R04173; MetaNetX MNXR103225

8. Phosphoserine phosphatase (L-serine), EC 3.1.3.3
   H2O + O-Phospho-L-serine -> Phosphate + L-Serine  (cytosol)
   Genes: serB
   Rhea 21208, 21211; KEGG R00582; MetaNetX MNXR103260

9. L-serine deaminase, EC 4.3.1.15, 4.3.1.19, 4.3.1.17
   L-Serine -> Ammonium + Pyruvate  (cytosol)
   Genes: tdcG or sdaA or sdaA or tnaA
   Rhea 19170, 19169; KEGG R00220, R00223; MetaNetX MNXR104339

10. Glycine hydroxymethyltransferase, reversible, EC 2.1.2.1
   L-Serine + 5,6,7,8-Tetrahydrofolate <-> Glycine + H2O + 5,10-Methylenetetrahydrofolate  (cytosol)
   Genes: glyA
   Rhea 15481, 15483; KEGG R00945; MetaNetX MNXR100142

11. Glycine C-acetyltransferase, EC 2.3.1.29, 2.3.1.37
   Acetyl-CoA + Glycine <-> L-2-Amino-3-oxobutanoate + CoA  (cytosol)
   Genes: kbl
   Rhea 20736, 20737; KEGG R00371; MetaNetX MNXR100313

12. Phospho-L-serine phosphatase (periplasmic), EC 3.1.3.3
   H2O + O-Phospho-L-serine -> Phosphate + L-Serine  (periplasm)
   Genes: aphA
   Rhea 21208, 21211; KEGG R00582; MetaNetX MNXR103260

13. Sarcosine oxidase, EC 1.5.3.1
   H2O + O2 + Sarcosine -> Formaldehyde + Glycine + Hydrogen peroxide  (cytosol)
   Genes: solA
   Rhea 13315, 13314; KEGG R00610; MetaNetX MNXR104272

14. L-threonine dehydrogenase, EC 1.1.1.103
   NAD+ + L-Threonine -> L-2-Amino-3-oxobutanoate + H+ + NADH  (cytosol)
   Genes: tdh
   Rhea 13161, 13164; KEGG R01465; MetaNetX MNXR103402

Subsystem: Glycine and Serine Metabolism